PGR-RBM39 complex
Homo sapiens, CORUM

RBM39 (CAPERalpha) is able to interact with progesterone receptor (PGR) in a ligand-independent manner. RBM39 was also shown to alter alternative splicing of a calcitonin/calcitonin gene-related peptide minigene in a hormone-dependent manner.

Synonyms: PGR-CAPERalpha complex
Functions: nucleus; positive regulation of DNA-templated transcription; cellular response to progesterone stimulus
Drugs: Using luciferase reporter gene experiments in HeLa cells, it was shown that progesterone increases the activity of the PGR-RBM39 complex (PMID: 11704680).
Cell line: in vitro
Purification: gst pull down
Reference: PMID 15694343

Subunits (2):
- PGR (progesterone receptor): Progesterone receptor
- RBM39 (RNA binding motif protein 39): RNA-binding protein 39
